Relations of Homo sapiens KIR2DS2 in Comparative Toxicogenomics Database, through Pathway Commons
Gene-to-gene relations here were derived automatically, often by joining two papers through a shared chemical. They need not mean that one gene acts on the other.

KIR2DS2 is affected by CGP 52608 [PMID 28238834]; cadmium atom [PMID 24376830]; disodium selenite [PMID 18175754]; methotrexate [PMID 24449571]; simvastatin [PMID 18192897].
KIR2DS2 is in a complex with RORA.